Organism: Escherichia coli O81 (strain ED1a)

Sub-pathway: isopentenyl diphosphate from 1-deoxy-D-xylulose 5-phosphate
Step 2 of 6: 2-C-methyl-D-erythritol 4-phosphate cytidylyltransferase, gene ispD (ECED1_3203), UniProt B7MYQ2, EC 2.7.7.60
  2-C-methyl-D-erythritol 4-phosphate + CTP + H(+) = 4-CDP-2-C-methyl-D-erythritol + diphosphate [RHEA:13429]
  Function: Catalyzes the formation of 4-diphosphocytidyl-2-C-methyl-D-erythritol from CTP and 2-C-methyl-D-erythritol 4-phosphate (MEP).
  Evidence for the pathway: by sequence model
Step 3 of 6: 4-diphosphocytidyl-2-C-methyl-D-erythritol kinase, gene ispE (ECED1_1356), UniProt B7MTZ2, EC 2.7.1.148
  4-CDP-2-C-methyl-D-erythritol + ATP = 4-CDP-2-C-methyl-D-erythritol 2-phosphate + ADP + H(+) [RHEA:18437]
  Function: Catalyzes the phosphorylation of the position 2 hydroxy group of 4-diphosphocytidyl-2C-methyl-D-erythritol.
  Evidence for the pathway: by sequence model
Step 4 of 6: 2-C-methyl-D-erythritol 2,4-cyclodiphosphate synthase, gene ispF (ECED1_3202), UniProt B7MZ47, EC 4.6.1.12
  4-CDP-2-C-methyl-D-erythritol 2-phosphate = 2-C-methyl-D-erythritol 2,4-cyclic diphosphate + CMP [RHEA:23864]
  Cofactors: a divalent metal cation
  Evidence for the pathway: by sequence model
Step 5 of 6: 4-hydroxy-3-methylbut-2-en-1-yl diphosphate synthase (flavodoxin), gene ispG (ECED1_2946), UniProt B7MYF0, EC 1.17.7.3
  (2E)-4-hydroxy-3-methylbut-2-enyl diphosphate + oxidized [flavodoxin] + H2O + 2 H(+) = 2-C-methyl-D-erythritol 2,4-cyclic diphosphate + reduced [flavodoxin] [RHEA:43604]
  Cofactors: [4Fe-4S] cluster
  Function: Converts 2C-methyl-D-erythritol 2,4-cyclodiphosphate (ME-2,4cPP) into 1-hydroxy-2-methyl-2-(E)-butenyl 4-diphosphate.
  Evidence for the pathway: by sequence model
Step 6 of 6: 4-hydroxy-3-methylbut-2-enyl diphosphate reductase, gene ispH (ECED1_0026), UniProt B7MNN4, EC 1.17.7.4
  isopentenyl diphosphate + 2 oxidized [2Fe-2S]-[ferredoxin] + H2O = (2E)-4-hydroxy-3-methylbut-2-enyl diphosphate + 2 reduced [2Fe-2S]-[ferredoxin] + 2 H(+) [RHEA:24488]
  dimethylallyl diphosphate + 2 oxidized [2Fe-2S]-[ferredoxin] + H2O = (2E)-4-hydroxy-3-methylbut-2-enyl diphosphate + 2 reduced [2Fe-2S]-[ferredoxin] + 2 H(+) [RHEA:24825]
  Cofactors: [4Fe-4S] cluster
  Function: Catalyzes the conversion of 1-hydroxy-2-methyl-2-(E)-butenyl 4-diphosphate (HMBPP) into a mixture of isopentenyl diphosphate (IPP) and dimethylallyl diphosphate (DMAPP). Acts in the terminal step of the DOXP/MEP pathway for isoprenoid precursor biosynthesis.
  Evidence for the pathway: by sequence model

Pathway: isopentenyl diphosphate biosynthesis via DXP pathway (isoprenoid biosynthesis) in Escherichia coli O81 (strain ED1a).
